Transport, Outer Membrane in Geobacter metallireducens GS-15
Subsystem of iAF987, a genome-scale metabolic model of Geobacter metallireducens GS-15. It holds 65 reactions and 2 genes.

1. 3-methylbutanoic acid transport via diffusion (extracellular to periplasm) (3MBtex)
   3-Methylbutanoic acid [extracellular space] <-> 3-Methylbutanoic acid [periplasm]
   Genes: Gmet_1832 or Gmet_2727

2. 4-hydroxybenzaldehyde transport via diffusion (extracellular to periplasm) (4HBALDtex)
   4-Hydroxybenzaldehyde [extracellular space] <-> 4-Hydroxybenzaldehyde [periplasm]
   Genes: Gmet_1832 or Gmet_2727

3. 4-Hydroxybenzoate transport (extracellular) (4HBZtex)
   4-Hydroxybenzoate [extracellular space] <-> 4-Hydroxybenzoate [periplasm]
   Genes: Gmet_1832 or Gmet_2727

4. Acetate transport via diffusion (extracellular to periplasm) (ACtex)
   Acetate [extracellular space] <-> Acetate [periplasm]
   Genes: Gmet_1832 or Gmet_2727

5. Arsenate transporter (extracellular to periplasm) (ASO4tex)
   Arsenate [extracellular space] <-> Arsenate [periplasm]
   Genes: Gmet_1832 or Gmet_2727

6. Butanol transport via diffusion (extracellular to periplasm) (BTOHtex)
   Butanol [extracellular space] <-> Butanol [periplasm]
   Genes: Gmet_1832 or Gmet_2727

7. Butanesulfonate transport via diffusion (extracellular to periplasm) (BUTSO3tex)
   Butanesulfonate [extracellular space] <-> Butanesulfonate [periplasm]
   Genes: Gmet_1832 or Gmet_2727

8. Butyrate transport via diffusion (extracellular to periplasm) (BUTtex)
   Butyrate (n-C4:0) [extracellular space] <-> Butyrate (n-C4:0) [periplasm]
   Genes: Gmet_1832 or Gmet_2727

9. Benzyl alcohol transport via diffusion (extraorganism to periplasm) (BZALCtex)
   Benzyl alcohol [periplasm] <-> Benzyl alcohol [extracellular space]
   Genes: Gmet_1832 or Gmet_2727

10. Benzaldehyde transport via diffusion (Extra-organism to periplasm) (BZALtex)
   Benzaldehyde [periplasm] <-> Benzaldehyde [extracellular space]
   Genes: Gmet_1832 or Gmet_2727

11. Benzoate transport via diffusion (extracellular to periplasm) (BZtex)
   Benzoate [extracellular space] <-> Benzoate [periplasm]
   Genes: Gmet_1832 or Gmet_2727

12. Calcium (Ca+2) transport via diffusion (extracellular to periplasm) (CA2tex), EC 3.6.3.8
   Calcium [extracellular space] <-> Calcium [periplasm]
   Genes: Gmet_1832 or Gmet_2727

13. Cadmium (Cd+2) transport via diffusion (extracellular to periplasm) (CD2tex)
   Cadmium [extracellular space] <-> Cadmium [periplasm]
   Genes: Gmet_1832 or Gmet_2727

14. Chloride (Cl-1) transport via diffusion (extracellular to periplasm) (CLtex)
   Chloride [extracellular space] <-> Chloride [periplasm]
   Genes: Gmet_1832 or Gmet_2727

15. CO2 transport via diffusion (extracellular to periplasm) (CO2tex)
   CO2 [extracellular space] <-> CO2 [periplasm]
   Genes: Gmet_1832 or Gmet_2727

16. Cobalt (Co+2) transport via diffusion (extracellular to periplasm) (COBALT2tex)
   Co2+ [extracellular space] <-> Co2+ [periplasm]
   Genes: Gmet_1832 or Gmet_2727

17. Copper (Cu+2) transport via diffusion (extracellular to periplasm) (CU2tex)
   Copper [extracellular space] <-> Copper [periplasm]
   Genes: Gmet_1832 or Gmet_2727

18. Copper (Cu+1) transport via diffusion (extracellular to periplasm) (CUtex)
   Cu+ [extracellular space] <-> Cu+ [periplasm]
   Genes: Gmet_1832 or Gmet_2727

19. Cromate transport via diffusion (extracellular to periplasm) (CRO4tex)
   Chromate [extracellular space] <-> Chromate [periplasm]
   Genes: Gmet_1832 or Gmet_2727

20. Ethanesulfonate transport via diffusion (extracellular to periplasm) (ETHSO3tex)
   Ethanesulfonate [extracellular space] <-> Ethanesulfonate [periplasm]
   Genes: Gmet_1832 or Gmet_2727

21. Ethanol transport via diffusion (extracellular to periplasm) (ETOHtex)
   Ethanol [extracellular space] <-> Ethanol [periplasm]
   Genes: Gmet_1832 or Gmet_2727

22. Iron (II) transport via diffusion (extracellular to periplasm) (FE2tex)
   Fe2+ [extracellular space] <-> Fe2+ [periplasm]
   Genes: Gmet_1832 or Gmet_2727

23. Iron (III) transport via diffusion (extracellular to periplasm) (FE3tex)
   Iron (Fe3+) [extracellular space] <-> Iron (Fe3+) [periplasm]
   Genes: Gmet_1832 or Gmet_2727

24. D-glucuronat transport via diffusion (extracellular to periplasm) (GLCURtex)
   D-Glucuronate [extracellular space] <-> D-Glucuronate [periplasm]
   Genes: Gmet_1832 or Gmet_2727

25. 2-oxobutanoate transport via diffusion (extracellular to periplasm) (2OBUTtex)
   2-Oxobutanoate [extracellular space] <-> 2-Oxobutanoate [periplasm]
   Genes: Gmet_1832 or Gmet_2727

26. Formate transport via diffusion (extracellular to periplasm) (FORtex)
   Formate [extracellular space] <-> Formate [periplasm]
   Genes: Gmet_1832 or Gmet_2727

27. D-galacturonate transport via diffusion (extracellular to periplasm) (GALURtex)
   D-Galacturonate [extracellular space] <-> D-Galacturonate [periplasm]
   Genes: Gmet_1832 or Gmet_2727

28. Guanine transport via diffusion (extracellular to periplasm) (GUAtex)
   Guanine [extracellular space] <-> Guanine [periplasm]
   Genes: Gmet_1832 or Gmet_2727

29. H2O transport via diffusion (extracellular to periplasm) (H2Otex)
   H2O [extracellular space] <-> H2O [periplasm]
   Genes: Gmet_1832 or Gmet_2727

30. Hydrogen transport via diffusion (extracellular to periplasm) (H2tex)
   Hydrogen [extracellular space] <-> Hydrogen [periplasm]
   Genes: Gmet_1832 or Gmet_2727

31. Isethionate transport via diffusion (extracellular to periplasm) (ISETACtex)
   Isethionic acid [extracellular space] <-> Isethionic acid [periplasm]
   Genes: Gmet_1832 or Gmet_2727

32. Potassium transport via diffusion (extracellular to periplasm) (Ktex)
   Potassium [extracellular space] <-> Potassium [periplasm]
   Genes: Gmet_1832 or Gmet_2727

33. L-cysteate transport via ABC system  (extracellular to periplasm) (LCYSTtex)
   L-Cysteate [extracellular space] <-> L-Cysteate [periplasm]
   Genes: Gmet_1832 or Gmet_2727

34. Methanol transport via diffusion (extracellular to periplasm) (MEOHtex)
   Methanol [extracellular space] <-> Methanol [periplasm]
   Genes: Gmet_1832 or Gmet_2727

35. L-leucine transport via diffusion (extracellular to periplasm) (LEUtex)
   L-Leucine [extracellular space] <-> L-Leucine [periplasm]
   Genes: Gmet_1832 or Gmet_2727

36. Magnesium (Mg+2) transport via diffusion (extracellular to periplasm) (MG2tex)
   Magnesium [extracellular space] <-> Magnesium [periplasm]
   Genes: Gmet_1832 or Gmet_2727

37. L-lysine transport via diffusion (extracellular to periplasm) (LYStex)
   L-Lysine [extracellular space] <-> L-Lysine [periplasm]
   Genes: Gmet_1832 or Gmet_2727

38. Molybdate transport via diffusion (extracellular to periplasm) (MOBDtex)
   Molybdate [extracellular space] <-> Molybdate [periplasm]
   Genes: Gmet_1832 or Gmet_2727

39. Manganese (Mn+2) transport via diffusion (extracellular to periplasm) (MNtex)
   Manganese [extracellular space] <-> Manganese [periplasm]
   Genes: Gmet_1832 or Gmet_2727

40. Methanesulfonate transport via diffusion (extracellular to periplasm) (MSO3tex)
   Methanesulfonate [extracellular space] <-> Methanesulfonate [periplasm]
   Genes: Gmet_1832 or Gmet_2727

41. Ammonia transport via diffusion (extracellular to periplasm) (NH4tex)
   Ammonium [extracellular space] <-> Ammonium [periplasm]
   Genes: Gmet_1832 or Gmet_2727

42. Nickel transport via diffusion (extracellular to periplasm) (NI2tex)
   Nickel [extracellular space] <-> Nickel [periplasm]
   Genes: Gmet_1832 or Gmet_2727

43. Nitrite transport via diffusion (extracellular to periplasm) (NO2tex)
   Nitrite [extracellular space] <-> Nitrite [periplasm]
   Genes: Gmet_1832 or Gmet_2727

44. Nitrogen exchange, diffusion (extra-organism to periplasm) (N2tex)
   Nitrogen [extracellular space] <-> Nitrogen [periplasm]
   Genes: Gmet_1832 or Gmet_2727

45. Nitrate transport via diffusion (extracellular to periplasm) (NO3tex)
   Nitrate [extracellular space] <-> Nitrate [periplasm]
   Genes: Gmet_1832 or Gmet_2727

46. Sodium transport via diffusion (extracellular to periplasm) (NAtex)
   Sodium [extracellular space] <-> Sodium [periplasm]
   Genes: Gmet_1832 or Gmet_2727

47. Oxalate:Formate antiporter (extracellular to periplasm) (OXFOtex)
   Oxalate [extracellular space] <-> Oxalate [periplasm]
   Genes: Gmet_1832 or Gmet_2727

48. Hypoxanthine transport via diffusion (extracellular to periplasm) (HYXNtex)
   Hypoxanthine [extracellular space] <-> Hypoxanthine [periplasm]
   Genes: Gmet_1832 or Gmet_2727

49. Proton transport via diffusion (extracellular to periplasm) (Htex)
   H+ [extracellular space] <-> H+ [periplasm]
   Genes: Gmet_1832 or Gmet_2727

50. Phosphate transport via diffusion (extracellular to periplasm) (PItex)
   Phosphate [extracellular space] <-> Phosphate [periplasm]
   Genes: Gmet_1832 or Gmet_2727

51. Isobutyrate transport via diffusion (extracellular to periplasm) (IBTtex)
   Isobutyrate [extracellular space] <-> Isobutyrate [periplasm]
   Genes: Gmet_1832 or Gmet_2727

52. Propionate transport via diffusion (PPAtex)
   Propionate (n-C3:0) [extracellular space] <-> Propionate (n-C3:0) [periplasm]
   Genes: Gmet_1832 or Gmet_2727

53. Propanol transport via diffusion (extracellular to periplasm) (PPOHtex)
   1-Propanol [extracellular space] <-> 1-Propanol [periplasm]
   Genes: Gmet_1832 or Gmet_2727

54. L-isoleucine transport via diffusion (extracellular to periplasm) (ILEtex)
   L-Isoleucine [extracellular space] <-> L-Isoleucine [periplasm]
   Genes: Gmet_1832 or Gmet_2727

55. Sulfite transport via diffusion (extracellular to periplasm) (SO3tex)
   Sulfite [extracellular space] <-> Sulfite [periplasm]
   Genes: Gmet_1832 or Gmet_2727

56. Sulfate transport via diffusion (extracellular to periplasm) (SO4tex)
   Sulfate [extracellular space] <-> Sulfate [periplasm]
   Genes: Gmet_1832 or Gmet_2727

57. Sulfoaceate transport via diffusion (extracellular to periplasm) (SULFACtex)
   Sulfoacetate [extracellular space] <-> Sulfoacetate [periplasm]
   Genes: Gmet_1832 or Gmet_2727

58. Pentanoate transport via diffusion (extracellular to periplasm) (PTAtex)
   Pentanoate [extracellular space] <-> Pentanoate [periplasm]
   Genes: Gmet_1832 or Gmet_2727

59. Pyruvate transport via diffusion (extracellular to periplasm) (PYRtex)
   Pyruvate [extracellular space] <-> Pyruvate [periplasm]
   Genes: Gmet_1832 or Gmet_2727

60. Taurine transport via diffusion (extracellular to periplasm) (TAURtex)
   Taurine [extracellular space] <-> Taurine [periplasm]
   Genes: Gmet_1832 or Gmet_2727

61. L-valine transport via diffusion (extracellular to periplasm) (VALtex)
   L-Valine [extracellular space] <-> L-Valine [periplasm]
   Genes: Gmet_1832 or Gmet_2727

62. Toluene  outer membrane porin transport (TOLtex)
   Toluene [extracellular space] <-> Toluene [periplasm]
   Genes: Gmet_1832 or Gmet_2727

63. Zinc (Zn+2) transport via diffusion (extracellular to periplasm) (Zn2tex)
   Zinc [extracellular space] <-> Zinc [periplasm]
   Genes: Gmet_1832 or Gmet_2727

64. Thiosulfate transport via diffusion (extracellular to periplasm) (TSULtex)
   Thiosulfate [extracellular space] <-> Thiosulfate [periplasm]
   Genes: Gmet_1832 or Gmet_2727

65. Tungstate transport via diffusion (extracellular to periplasm) (TUNGStex)
   Tungstate [extracellular space] <-> Tungstate [periplasm]
   Genes: Gmet_1832 or Gmet_2727